L-tryptophan degradation VIII (to tryptophol) (MetaCyc pathway; reactions matched in BKMS-react)

-  (EC 1.1.1); alcohol dehydrogenase (EC 1.1.1.1) [Homo sapiens ADH1A, ADH1B, ADH1C, ADH6, ADH7, ADH5; Mus musculus Adh1, Adh7, Adh5; Saccharomyces cerevisiae S288C ADH1, ADH2, ADH3, ADH4, ADH5, SFA1; Escherichia coli K-12 yiaY, adhE, adhP, eutG, frmA; Arabidopsis thaliana ADH1, At1g22430, At1g22440, At1g32780, At1g64710, At4g22110, At5g24760, At5g42250, ADH2]; indole-3-acetaldehyde reductase (NADH) (EC 1.1.1.190); aldose reductase (EC 1.1.1.21) [Homo sapiens AKR1B1; Mus musculus Akr1b7, Akr1b8, Akr1b1; Saccharomyces cerevisiae S288C GRE3]: (indol-3-yl)ethanol + NAD+ = (indol-3-yl)acetaldehyde + NADH + H+
   note: natural substrates
   ids: KEGG R02679; MetaCyc 1.1.1.190-RXN,RXN-5603_WOP; SABIO-RK 2574; BRENDA BR29244
- pyruvate decarboxylase (EC 4.1.1.1) [Arabidopsis thaliana PDC1, PDC2, PDC3, PDC4]; phenylpyruvate decarboxylase (EC 4.1.1.43) [Saccharomyces cerevisiae S288C ARO10, PDC1, PDC5, PDC6]; branched-chain-2-oxoacid decarboxylase (EC 4.1.1.72) [Saccharomyces cerevisiae S288C ARO10, PDC1, PDC5, PDC6, THI3]; indolepyruvate decarboxylase (EC 4.1.1.74) [Saccharomyces cerevisiae S288C ARO10, PDC1, PDC5, PDC6]: 3-(indol-3-yl)pyruvate = 2-(indol-3-yl)acetaldehyde + CO2
   note: natural substrates
   ids: KEGG R01974; MetaCyc 4.1.1.74-RXN; SABIO-RK 2017; BRENDA BR335
- aspartate transaminase (EC 2.6.1.1) [Homo sapiens GOT1L1, GOT1, GOT2; Mus musculus Got1l1, Got1, Got2; Saccharomyces cerevisiae S288C AAT2, AAT1; Escherichia coli K-12 aspC; Arabidopsis thaliana ASP1, ASP2, ASP3, ASP4, ASP5, PAT; Bacillus subtilis subsp. subtilis str. 168 aspB, yhdR]; diiodotyrosine transaminase (EC 2.6.1.24); thyroid-hormone transaminase (EC 2.6.1.26); tryptophan transaminase (EC 2.6.1.27) [Arabidopsis thaliana ISS1, TAA1, TAR1, TAR2]; tryptophan-phenylpyruvate transaminase (EC 2.6.1.28); 2-aminoadipate transaminase (EC 2.6.1.39) [Homo sapiens AADAT; Mus musculus Aadat; Saccharomyces cerevisiae S288C ARO8]; branched-chain-amino-acid transaminase (EC 2.6.1.42) [Homo sapiens BCAT1, BCAT2; Mus musculus Bcat1, Bcat2; Saccharomyces cerevisiae S288C BAT1, BAT2; Escherichia coli K-12 ilvE; Arabidopsis thaliana BCAT1, BCAT2, BCAT3, BCAT5, BCAT6; Bacillus subtilis subsp. subtilis str. 168 ilvE, ilvK]; tyrosine transaminase (EC 2.6.1.5) [Homo sapiens TAT; Mus musculus Tat; Arabidopsis thaliana ISS1, TAT]; aromatic-amino-acid transaminase (EC 2.6.1.57) [Saccharomyces cerevisiae S288C ARO8, ARO9; Escherichia coli K-12 tyrB]; kynurenine-oxoglutarate transaminase (EC 2.6.1.7) [Homo sapiens AADAT, GOT2, KYAT1, KYAT3; Mus musculus Aadat, Got2, Kyat1, Kyat3; Saccharomyces cerevisiae S288C ARO9, BNA3]; histidinol-phosphate transaminase (EC 2.6.1.9) [Saccharomyces cerevisiae S288C HIS5; Escherichia coli K-12 hisC; Arabidopsis thaliana HISN6A, HISN6B; Bacillus subtilis subsp. subtilis str. 168 hisC]: L-tryptophan + 2-oxoglutarate = (indol-3-yl)pyruvate + L-glutamate
   note: natural substrates
   ids: KEGG R00684; MetaCyc TRYPTOPHAN-AMINOTRANSFERASE-RXN; SABIO-RK 1064; BRENDA BR47678
- tryptophan-phenylpyruvate transaminase (EC 2.6.1.28); aromatic-amino-acid transaminase (EC 2.6.1.57) [Saccharomyces cerevisiae S288C ARO8, ARO9; Escherichia coli K-12 tyrB]; glutamine-phenylpyruvate transaminase (EC 2.6.1.64) [Homo sapiens KYAT1; Mus musculus Kyat1]; aspartate-phenylpyruvate transaminase (EC 2.6.1.70); L-tryptophan-pyruvate aminotransferase (EC 2.6.1.99) [Arabidopsis thaliana TAA1, TAR1, TAR2]: L-tryptophan + phenylpyruvate = (indol-3-yl)pyruvate + L-phenylalanine
   note: natural substrates
   ids: KEGG R01376; MetaCyc 2.6.1.28-RXN; BRENDA BR47679
Gene names in square brackets are Swiss-Prot proteins with that EC number.